Ito2019 - gefitnib resistance of lung adenocarcinoma caused by MET amplification (BioModels BIOMD0000000827)

Publication: PMID 30824185
Annotated as: NCIT:C1855, NCIT:C12468, NCIT:C2852, EFO:0000311

The model is based on publication: Mathematical analysis of gefitinib resistance of lung adenocarcinoma caused by MET amplification
Abstract: Gefitinib, one of the tyrosine kinase inhibitors of epidermal growth factor receptor (EGFR), is effective for treating lung adenocarcinoma harboring EGFR mutation; but later, most cases acquire a resistance to gefitinib. One of the mechanisms conferring gefitinib resistance to lung adenocarcinoma is the amplification of the MET gene, which is observed in 5–22% of gefitinib-resistant tumors. A previous study suggested that MET amplification could cause gefitinib resistance by driving ErbB3-dependent activation of the PI3K pathway. In this study, we built a mathematical model of gefitinib resistance caused by MET amplification using lung adenocarcinoma HCC827-GR (gefitinib resistant) cells. The molecular reactions involved in gefitinib resistance consisted of dimerization and phosphorylation of three molecules, EGFR, ErbB3, and MET were described by a series of ordinary differential equations. To perform a computer simulation, we quantified each molecule on the cell surface using flow cytometry and estimated unknown parameters by dimensional analysis. Our simulation showed that the number of active ErbB3 molecules is around a hundred-fold smaller than that of active MET molecules. Limited contribution of ErbB3 in gefitinib resistance by MET amplification is also demonstrated using HCC827-GR cells in culture experiments. Our mathematical model provides a quantitative understanding of the molecular reactions underlying drug resistance.

Compartments: compartment (size 1) NCIT:C13413, NCIT:C12468

Species
- X_1(EGFR): symbol X_1_EGFR; initial 3.6e-12
- X_4(EGFR/EGFR): symbol X_4_EGFR_EGFR; initial 0; NCIT:C61517
- X_2(ErbB3): symbol X_2_ErbB3; initial 5.5e-14
- X_6(ErbB3/ErbB3): symbol X_6_ErbB3_ErbB3; initial 0; NCIT:C61517
- X_5(EGFR/ErbB3): symbol X_5_EGFR_ErbB3; initial 0; NCIT:C61517
- X_3(MET): symbol X_3_MET; initial 7.4e-12
- X_7(MET/MET): symbol X_7_MET_MET; initial 0; CHEBI:74707; NCIT:C61517
- X_10(p-MET/MET): symbol X_10_p_MET_MET; initial 0; NCIT:C61517; CHEBI:74707
- X_8(p-EGFR/ErbB3): symbol X_8_p_EGFR_ErbB3; initial 0; NCIT:C61517
- X_9(p-ErbB3/ErbB3): symbol X_9_p_ErbB3_ErbB3; initial 0; NCIT:C61517

Reactions
1. EGFR/EGFR formation: 2 X_1(EGFR) <=> X_4(EGFR/EGFR)
   rate = compartment * EGFR_EGFR_formation_0(k_1, X_1_EGFR, l_1, X_4_EGFR_EGFR)
2. ErbB3/ErbB3 formation: 2 X_2(ErbB3) => X_6(ErbB3/ErbB3)
   rate = compartment * ErbB3_ErbB3_formation_0(k_2, X_2_ErbB3, l_2, X_6_ErbB3_ErbB3)
3. EGFR/ErbB3 formation: X_1(EGFR) + X_2(ErbB3) => X_5(EGFR/ErbB3)
   rate = compartment * EGFR_ErbB3_formation_0(k_3, X_1_EGFR, X_2_ErbB3, l_3, X_5_EGFR_ErbB3)
4. MET/MET formation: 2 X_3(MET) => X_7(MET/MET)
   rate = compartment * MET_MET_formation_0(k_4, X_3_MET, l_4, X_7_MET_MET)
5. MET/MET transformation: X_7(MET/MET) => X_10(p-MET/MET)
   rate = compartment * MET_MET_transformation_0(k_p1, X_7_MET_MET, l_p1, X_10_p_MET_MET)
6. phosphorylation 1: X_10(p-MET/MET) + X_5(EGFR/ErbB3) => X_10(p-MET/MET) + X_8(p-EGFR/ErbB3)
   rate = compartment * Phosphorylation_1(k_p2, X_5_EGFR_ErbB3, X_10_p_MET_MET)
7. phosphorylation 2: X_10(p-MET/MET) + X_6(ErbB3/ErbB3) => X_10(p-MET/MET) + X_9(p-ErbB3/ErbB3)
   rate = compartment * Phosphorylation_2(k_p3, X_6_ErbB3_ErbB3, X_10_p_MET_MET)
8. gefitinib 1: X_8(p-EGFR/ErbB3) => X_5(EGFR/ErbB3)
   rate = compartment * gefitnib_1(l_p2, X_8_p_EGFR_ErbB3)
9. gefitnib 2: X_9(p-ErbB3/ErbB3) => X_6(ErbB3/ErbB3)
   rate = compartment * gefitnib_2_0(l_p3, X_9_p_ErbB3_ErbB3)

Functions
- EGFR_EGFR_formation_0(k_1, X_1, l_1, X_4) = 0.5 * k_1 * X_1^2 - l_1 * X_4
- ErbB3_ErbB3_formation_0(k_2, X_2, l_2, X_6) = 0.5 * k_2 * X_2^2 - l_2 * X_6
- EGFR_ErbB3_formation_0(k_3, X_1, X_2, l_3, X_5) = k_3 * X_1 * X_2 - l_3 * X_5
- MET_MET_formation_0(k_4, X_3, l_4, X_7) = 0.5 * k_4 * X_3^2 - l_4 * X_7
- MET_MET_transformation_0(k_p1, X_7, l_p1, X_10) = k_p1 * X_7 - l_p1 * X_10
- Phosphorylation_1(k_p2, X_5, X_10) = k_p2 * X_5 * X_10
- Phosphorylation_2(k_p3, X_6, X_10) = k_p3 * X_6 * X_10
- gefitnib_1(l_p2, X_8) = l_p2 * X_8
- gefitnib_2_0(l_p3, X_9) = l_p3 * X_9

Parameters
l_1 = 1.24; k_1 = 2.3e+10; l_2 = 1.08; k_2 = 1.9e+12; l_3 = 1; l_4 = 1; k_3 = 2.4e+11; k_4 = 2.6e+12; k_p1 = 0.045; k_p2 = 1e+10; k_p3 = 1e+10; l_p1 = 0.028
l_p2 = 0.028; l_p3 = 0.028